Chitin degradation in Escherichia coli (strain K12 / DH10B)

Class: Glycan degradation

Member: Chitooligosaccharide deacetylase, gene chbG (ECDH10B_1871), UniProt B1XGJ4, EC 3.5.1.105
  N,N'-diacetylchitobiose + H2O = N-acetyl-beta-D-glucosaminyl-(1->4)-D-glucosamine + acetate [RHEA:27469]
  diacetylchitobiose-6'-phosphate + H2O = N'-monoacetylchitobiose-6'-phosphate + acetate [RHEA:35083]
  Cofactors: Mg(2+)
  Location: Cytoplasm
  Evidence for the pathway: by sequence model
